BDP_2111 - Bifidobacteriaceae
Bifidobacteriaceae, RegPrecise 3

Biological process: Carbohydrate metabolism
Regulator family: LacI
Regulator type: Transcription factor
Genomes: Bifidobacterium dentium Bd1 (6 genes); Bifidobacterium breve DSM 20213 (3 genes)
Most common sites: GAATCGCAACGATTCGATTA, TAATCGCAACGATTCGATTT, AAATCGAATCGTTGCGATTA, TAATCGAATCGTTGCGATTC, TTATCTTAACGATACGATAT

Regulated gene orthologs, most conserved first:
- BDP_2111 (Transcriptional regulator of carbohydrate utilization, LacI family): 1 of 2 genomes (BDP_2111)
- BDP_2110 (ABC-type transport system, substrate-binding protein): 1 of 2 genomes (BDP_2110)
- BDP_2109 (ABC-type transport system, permease component): 1 of 2 genomes (BDP_2109)
- BDP_2108 (ABC-type transport system, permease component): 1 of 2 genomes (BDP_2108)
- BDP_2107 (Glycoside hydrolase family 43): 1 of 2 genomes (BDP_2107)
- BDP_2106 (Glycosyl hydrolase family 43): 1 of 2 genomes (BDP_2106)
- BIFBRE_02141 (ABC-type transport system, substrate-binding component): 1 of 2 genomes (BIFBRE_02141)
- BIFBRE_02142 (ABC-type transport system, permease component): 1 of 2 genomes (BIFBRE_02142)
- BIFBRE_02143 (ABC-type transport system, permease component): 1 of 2 genomes (BIFBRE_02143)
